# The ESCRT-interacting Dense Granule Protein GRA64 (GRA64) Family (TC 9.B.437)

Transporter Classification Database family. Class 9: Incompletely Characterized Transport Systems; subclass 9.B: Putative transport proteins. 3 transport systems.

9.B.437.1.1  GRA64 of 330 aas and 2 TMSs, N- and C-terminal. Part of T. gondii's success lies in its ability to infect diverse organisms and host cells and to persist as a latent infection within parasite-constructed structures called tissue cysts. Mayoral et al. 2022 characterized GRA64. On the vacuolar membrane, this protein is exposed to the host cell cytosol and interacts with host ESCRT proteins. Parasites lacking the GRA64 protein exhibit ultrastructural changes in tissue cysts during chronic infection (Mayoral et al. 2022). LC3-dependent extracellular vesicle (EV) loading and secretion (LDELS) is a secretory autophagy pathway in which the macroautophagy/autophagy machinery facilitates the packaging of cytosolic cargos, such as RNA-binding proteins, into EVs for secretion outside of the cell. Gardner et al. 2023 identified TFRC (transferrin receptor), one of the first proteins found to be secreted via EVs, as a transmembrane cargo of the LDELS pathway. Similar to other LDELS targets, TFRC secretion via EVs genetically requires components of the MAP1LC3/LC3-conjugation machinery but is independent of other ATGs involved in classical autophagosome formation. The packaging and secretion of TFRC into EVs depends on multiple ESCRT pathway components and the small GTPase, RAB27A. It was suggested that the LDELS pathway promotes TFRC incorporation into EVs and its subsequent secretion outside the cell (Gardner et al. 2023).
  Example: GRA64 of Toxoplasma gondii ME49
  Protein: XP_002367547.1 - hypothetical protein TGME49_202620 - Toxoplasma gondii ME49

9.B.437.1.2  Uncharacterized protein of 311 aas and 2 TMSs, N- and C-terminal.
  Example: UP of Neospora caninum Liverpool
  Protein: XP_003882475.1 - hypothetical protein NCLIV_022320 - Neospora caninum Liverpool - 1 TMS

9.B.437.1.3  Uncharacterized protein of 288 aas and 2 TMSs, N- and C-terminal.
  Example: UP of Besnoitia besnoiti
  Protein: XP_029218629.1 - hypothetical protein BESB_066530 - Besnoitia besnoiti - 1 TMS